A pathway in Homo sapiens.

Interactions:
- (WNT3A, WNT7A, WNT11, WNT1, WNT5B, WNT2, WNT2B, WNT6, WNT5A, WNT16, WNT4, WNT3, WNT10B, WNT7B, WNT10A) modifies (LRP5, LRP6, FZD3, FZD8, FZD10, FZD7, FZD4 (SFRP4), FZD1, FZD6, FZD5, FZD9, FZD2)
- (LRP5, LRP6, FZD3, FZD8, FZD10, FZD7, FZD4 (SFRP4), FZD1, FZD6, FZD5, FZD9, FZD2) leads to (DVL3, DVL2, DVL1)
- (DVL3, DVL2, DVL1) inhibits GSK3B
- (FGF1, FGF20, FGF23, FGF16, FGF7, FGF5, FGF6, FGF17, FGF21, FGF18, FGF19, FGF2, FGF3, FGF4, FGF8, FGF9, FGF10, FGF22) binds FGFR1 {+}
- FGFR1 {+} leads to (SHC1, SHC2, SHC3, SHC4)
- FGFR1 {+} leads to (PIK3CA, PIK3CD, PIK3R1, PIK3R2, PIK3R3)
- (SHC1, SHC2, SHC3, SHC4) leads to GRB2
- GRB2 leads to (SOS1, SOS2)
- (SOS1, SOS2) leads to (HRAS, KRAS, NRAS)
- (HRAS, KRAS, NRAS) modifies (ARAF, BRAF {P at Ser614}, RAF1)
- (ARAF, BRAF {P at Ser614}, RAF1) modifies (MAP2K1 {P at Ser218, P at Ser222}, MAP2K2 {P at Ser222, P at Ser226})
- (MAP2K1 {P at Ser218, P at Ser222}, MAP2K2 {P at Ser222, P at Ser226}) modifies (MAPK1 {P at Tyr187, P at Thr185}, MAPK3 {P at Thr202, P at Tyr204})
- (MAPK1 {P at Tyr187, P at Thr185}, MAPK3 {P at Thr202, P at Tyr204}) leads to Proliferation Survival Translation [nucleus] (dashed line)
- (PIK3CA, PIK3CD, PIK3R1, PIK3R2, PIK3R3) leads to PIP3
- PIP3 leads to (AKT1, AKT2, AKT3)
- (AKT1, AKT2, AKT3) modifies MTOR (dashed line)
- MTOR modifies (RPS6KB1, RPS6KB2)
- (RPS6KB1, RPS6KB2) leads to Proliferation Survival Translation [nucleus] (dashed line)
- (DLL1, DLL3, DLL4) modifies (NOTCH1, NOTCH2, NOTCH3, NOTCH4)
- (NOTCH1, NOTCH2, NOTCH3, NOTCH4) leads to NICD (NOTCH intracellular cytoplasmic domain) [nucleus] (dashed line)
- NICD (NOTCH intracellular cytoplasmic domain) [nucleus] -> (HES1, HEY1, ERBB2, FLT4, HEY2, HEYL, HES5) (transcription/translation)
- (HES1, HEY1, ERBB2, FLT4, HEY2, HEYL, HES5) leads to (CCND1, MYC, ERBB2, CDKN1A, NFKB2) (dashed line)
- EGF binds EGFR
- EGFR leads to (SHC1, SHC2, SHC3, SHC4)
- EGFR leads to (PIK3CA, PIK3CD, PIK3R1, PIK3R2, PIK3R3)
- IGF1 binds IGF1R
- IGF1R leads to (SHC1, SHC2, SHC3, SHC4)
- IGF1R leads to (PIK3CA, PIK3CD, PIK3R1, PIK3R2, PIK3R3)
- JAG2 modifies (NOTCH1, NOTCH2, NOTCH3, NOTCH4)
- Progesterone binds PGR (dashed line)
- PGR leads to PGR:Progesterone complex
- PGR:Progesterone complex leads to PGR:Progesterone:NCOA3:NCOA1 complex
- PGR:Progesterone:NCOA3:NCOA1 complex -> (WNT1, WNT4, TNFSF11) (transcription/translation)
- (WNT1, WNT4, TNFSF11) leads to Proliferation [nucleus] (dashed line)
- Estrogen binds (ESR1, ESR2) (dashed line)
- (ESR1, ESR2) leads to ESR1:ESR2:Estrogen complex
- ESR1:ESR2:Estrogen complex leads to ESR1:ESR2:Estrogen complex
- ESR1:ESR2:Estrogen complex leads to NCOA3:NCOA1:ESR1:ESR2:Estradiol-17beta:FOS:JUN:SP1 complex
- ESR1:ESR2:Estrogen complex leads to NCOA3:NCOA1:ESR1:ESR2:Estrogen complex
- NCOA3:NCOA1:ESR1:ESR2:Estradiol-17beta:FOS:JUN:SP1 complex -> (MYC, CCND1) (transcription/translation)
- NCOA3:NCOA1:ESR1:ESR2:Estrogen complex -> (MYC, CCND1) (transcription/translation)
- ERBB2 {+} leads to (SHC1, SHC2, SHC3, SHC4)
- ERBB2 {+} leads to (PIK3CA, PIK3CD, PIK3R1, PIK3R2, PIK3R3)
- KIT leads to (SHC1, SHC2, SHC3, SHC4)
- KIT leads to (PIK3CA, PIK3CD, PIK3R1, PIK3R2, PIK3R3)
- PTEN inhibits PIP3
- CTNNB1 modifies CTNNB1 {P at Ser33, P at Ser37, P at Thr41} (catalysed by GSK3B)
- CTNNB1 leads to (TCF7, TCF7L2, TCF7L1, LEF1)
- CTNNB1 {P at Ser33, P at Ser37, P at Thr41} leads to [26S proteasome degradation]
- (TCF7, TCF7L2, TCF7L1, LEF1) -> (MYC, CCND1) (transcription/translation)
- (MYC, CCND1) leads to [Cell cycle (G1/S) progression] [nucleus] (dashed line)
- (CDK4, CDK6, CCND1) modifies RB1 {P} [nucleus]
- RB1 {P} [nucleus] binds (E2F1, E2F2, E2F3)
- (E2F1, E2F2, E2F3) leads to [Cell cycle (G1/S) progression] [nucleus] (dashed line)
- (CETN3, SKP1) inhibits EGFR (dashed line; PMID 27251275)
- FLT4 [nucleus] leads to [Angiogenesis] [nucleus] (dashed line)
- CCND1 [nucleus] leads to [Cell cycle (G1/S) progression] [nucleus] (dashed line)
- DNA damage [nucleus] leads to TP53 [nucleus]
- TP53 [nucleus] -> (CDKN1A, BAX, DDB2, POLK, BAK1, GADD45G, GADD45A, GADD45B) (transcription/translation)
- (CDKN1A, BAX, DDB2, POLK, BAK1, GADD45G, GADD45A, GADD45B) leads to Uncontrolled proliferation Increased survival Genomic instability [nucleus] (dashed line)
- PARP1 [nucleus] leads to (ATR, BRCA1, MRE11A, ATM, RAD50, NBN)
- (ATR, BRCA1, MRE11A, ATM, RAD50, NBN) leads to BRCA2 [nucleus]
- BRCA2 [nucleus] leads to RAD51 [nucleus]
- RAD51 [nucleus] leads to Error-prone repair of double-strand breaks [nucleus] (dashed line)
- Error-prone repair of double-strand breaks [nucleus] leads to Chromosomal instability [nucleus] (dashed line)
- DS break [nucleus] leads to (ATR, BRCA1, MRE11A, ATM, RAD50, NBN)

Also drawn, without a connecting line: (CSNK1A1, CSNK1A1L); FRAT1; FRAT2; AXIN2; APC2

Genes and proteins (154): ATR, HES1, FGF1, CETN3, TCF7, CDK4, FGF20, PARP1, FGF23, FGF16, PTEN, FGF7, BRCA1, MRE11, SKP1, RAD51, FGF5, ATM, FGF6, ERBB2, FGF17, GRB2, HEY1, FGF21, RPS6KB1, FGF18, FGF19, TP53, FGFR1, IGF1R, IGF1, SHC1, SHC2, SHC3, SHC4, SOS1, SOS2, HRAS, KRAS, NRAS, ARAF, BRAF, RAF1, PIK3CA, PIK3CD, PIK3R1, PIK3R2, PIK3R3, AKT1, AKT2, AKT3, MTOR, RPS6KB2, EGF, EGFR, KIT, JAG2, NOTCH1, NOTCH2, NOTCH3, NOTCH4, DLL1, DLL3, DLL4, LRP5, LRP6, FRAT1, FRAT2, TCF7L2, TCF7L1, LEF1, MYC, CCND1, FLT4, HEY2, HEYL, HES5, CDKN1A, NFKB2, BRCA2, BAX, DDB2, POLK, BAK1, GADD45G, GADD45A, GADD45B, CDK6, RB1, E2F1, E2F2, E2F3, ESR1, ESR2, PGR, NCOA3, NCOA1, WNT1, WNT4, TNFSF11, FOS, JUN, SP1, FGF2, FGF3, FGF4, FGF8, FGF9, FGF10, FGF22, APC2, DVL3, GSK3B, CSNK2B, APC, CSNK1A1, DVL2, CSNK2A1, AXIN1, DVL1, CSNK1A1L, CSNK2A3, CSNK2A2, CTNNB1, AXIN2, FZD3, FZD8, FZD10, FZD7, SFRP4, FZD1, FZD6, FZD5, FZD9, FZD2, WNT3A, WNT7A, WNT11, WNT5B, WNT2, WNT2B, WNT6, WNT5A, WNT16, WNT3, WNT10B, WNT7B, WNT10A, MAP2K1, MAPK1, MAPK3, MAP2K2, RAD50, NBN

Metabolites: Estrogen (CHEBI:4903), PIP3 (CHEBI:16618), Progesterone (HMDB0001830), Estradiol-17beta (CHEBI:16469)

This is the pathway: Breast cancer pathway
Organism: Homo sapiens. WikiPathways WP4262.
Classified as: breast cancer pathway; cancer pathway; Notch signaling pathway; phosphatidylinositol 3-kinase-Akt signaling pathway; cancer; disease pathway

Breast cancer is the leading cause of cancer death among women worldwide. The vast majority of breast cancers are carcinomas that originate from cells lining the milk-forming ducts of the mammary gland. 

The molecular subtypes of breast cancer, which are based on the presence or absence of hormone receptors (estrogen and progesterone subtypes) and human epidermal growth factor receptor-2 (HER2), include: 

 * Luminal A subtype: Hormone receptor positive (progesterone and estrogen) and HER2 (ERBB2) negative

 * Luminal B subtype: Hormone receptor positive (progesterone and estrogen) and HER2 (ERBB2) positive 

 * HER2 positive: Hormone receptor negative (progesterone and estrogen) and HER2 (ERBB2) positive

 * Basal-like or triple-negative (TNBCs): Hormone receptor negative (progesterone and estrogen) and HER2 (ERBB2) negative 

Hormone receptor positive breast cancers are largely driven by the estrogen/ER pathway. In HER2 positive breast tumors, HER2 activates the PI3K/AKT and the RAS/RAF/MAPK pathways, and stimulate cell growth, survival and differentiation. In patients suffering from TNBC, the deregulation of various signaling pathways (Notch and Wnt/beta-catenin), EGFR protein have been confirmed. In the case of breast cancer only 8% of all cancers are hereditary, a phenomenon linked to genetic changes in BRCA1 or BRCA2. Somatic mutations in only three genes (TP53, PIK3CA and GATA3) occurred at >10% incidence across all breast cancers. Phosphorylation sites were added based on information from PhosphoSitePlus (R), www.phosphosite.org.

Linked pathways: Estrogen signaling pathway; Wnt signaling pathway; Angiogenesis; Notch signaling pathway; Cell cycle; Cell cycle (G1/S) progression; p53 signaling pathway; 26S proteasome degradation
Diagram labels: Scaffold; NOTCH1 intracellular cytoplasmic domain translocation; Transcriptional regulation; Nucleus; Hereditary breast cancer
Notes on components:
- KRAS: WHIM9 xenograft has activating mutation in KRAS
- GSK3B: MOUSE:KG38 MOUSE
Literature for components:
- ERBB2 {+}: PMID 23220880, 3798106
- FGFR1 {+}: PMID 20570901, 17397528
- KRAS: PMID 28348404
- PIK3CA: PMID 20453058, 18676830, 15805248, 26028978
References:
- Slamon DJ et al. (1987) Human breast cancer: correlation of relapse and survival with amplification of the HER-2/neu oncogene. Science. PMID 3798106
- Hornbeck PV et al. (2015) PhosphoSitePlus, 2014: mutations, PTMs and recalibrations. Nucleic Acids Res. PMID 25514926
- Saal LH et al. (2005) PIK3CA mutations correlate with hormone receptors, node metastasis, and ERBB2, and are mutually exclusive with PTEN loss in human breast carcinoma. Cancer Res. PMID 15805248
- Huang KL et al. (2017) Proteogenomic integration reveals therapeutic targets in breast cancer xenografts. Nat Commun. PMID 28348404
- Hynes NE et al. (2010) Potential for targeting the fibroblast growth factor receptors in breast cancer. Cancer Res. PMID 20570901
- O'Brien C et al. (2010) Predictive biomarkers of sensitivity to the phosphatidylinositol 3' kinase inhibitor GDC-0941 in breast cancer preclinical models. Clin Cancer Res. PMID 20453058
- Stemke-Hale K et al. (2008) An integrative genomic and proteomic analysis of PIK3CA, PTEN, and AKT mutations in breast cancer. Cancer Res. PMID 18676830
- Mertins P et al. (2016) Proteogenomics connects somatic mutations to signalling in breast cancer. Nature. PMID 27251275
- Elbauomy Elsheikh S et al. (2007) FGFR1 amplification in breast carcinomas: a chromogenic in situ hybridisation analysis. Breast Cancer Res. PMID 17397528
- Mukohara T (2015) PI3K mutations in breast cancer: prognostic and therapeutic implications. Breast Cancer (Dove Med Press). PMID 26028978
- Bose R et al. (2013) Activating HER2 mutations in HER2 gene amplification negative breast cancer. Cancer Discov. PMID 23220880